dagla (ZFIN:ZDB-GENE-070619-1)
GO-CAM causal activity model. Organism: Danio rerio.

Annotated activities:
- dagla has lipoprotein lipase activity [PMID 27623930]
- dagla acts causally upstream of or within optokinetic behavior [PMID 27623930]
- dagla acts causally upstream of or within swimming behavior [PMID 27623930]
- dagla acts causally upstream of or within endocannabinoid signaling pathway [PMID 27623930]
- dagla acts causally upstream of or within axonogenesis [PMID 27623930]